A KEGG ortholog group

Functional classification:
  KEGG Orthology (KO) > Brite Hierarchies > Protein families: signaling and cellular processes > Glycosaminoglycan binding proteins
  Glycosaminoglycan binding proteins > Hyaluronan > Extracellular matrix or blood plasma proteins

The ortholog described above: inter-alpha-trypsin inhibitor heavy chain H3
KEGG ortholog K24513
Symbol: ITIH3, SHAP

Genes in model organisms:
  Homo sapiens (human): ITIH3
  Mus musculus (house mouse): Itih3
  Rattus norvegicus (rat): Itih3
  Danio rerio (zebrafish): itih3a.1, itih3a.2

References:
  Bourguignon J et al. Human pre-alpha-trypsin inhibitor-precursor heavy chain. cDNA and deduced amino-acid sequence. Eur J Biochem 212:771-6 (1993) PMID:7681778
